# XylR regulon

Organism: Oceanobacillus iheyensis HTE831
Source: RegPrecise 3
Regulator type: Transcription factor
Regulation mode: repressor
Size: 7 genes in 3 operons
Method: comparative genomics reconstruction; positions are relative to the first gene's start codon

Regulated operons:
Operon xylR-xynB
  Site: TGTTTGTCTACCGGTTAAACAAAGT at -87 (score 5.8)
  xylR (OB3124): Transcriptional repressor of the xylose metabolism, ROK family
  xynB (OB3125): Beta-xylosidase (EC 3.2.1.37)
Operon xylA-xylB
  Site: ACTTTGTTTGTTAGATAAACAAACA at -44 (score 6.7)
  xylA (OB3119): Xylose isomerase (EC 5.3.1.5)
  xylB (OB3118): Xylulose kinase (EC 2.7.1.17)
Operon OB3123-OB3122-OB3121
  Site: ACTTTGTTTAACCGGTAGACAAACA at -90 (score 5.8)
  OB3123: Predicted beta-xyloside ABC transporter, substrate-binding component
  OB3122: Predicted beta-xyloside ABC transporter, permease component
  OB3121: Predicted beta-xyloside ABC transporter, ATP-binding component

Biological process: Xylose utilization
Effector: Xylose
Regulator family: ROK
Regulator locus tag: OB3124
Regulog: XylR - Bacillales
